# DLL4
Type: protein
Organism: Homo sapiens
Identifier: Q9NR61
Protein name: Delta-like protein 4

Targets:
DLL4 up-regulates the activity of NOTCH1 by binding. PMID 10837024, PMID 11739188, PMID 16140393
DLL4 up-regulates the activity of PP2B (protein family) by binding. PMID 16140393
DLL4 represses the expression of KDR by transcriptional regulation (indirect). PMID 18339870
DLL4 represses the expression of NRP1 by transcriptional regulation (indirect). PMID 18339870